Neuronal acetylcholine receptor subunit alpha-9 (gene CHRNA9, UniProt Q9UGM1, HMDBP07432, locus 4p14); also called NACHR alpha-9, Nicotinic acetylcholine receptor subunit alpha-9

Organism: Homo sapiens
Location: Cell membrane; Multi-pass membrane protein (Probable); Multi-pass membrane protein (Probable); Cell junction; synapse; postsynaptic cell membrane
General function: Involved in extracellular ligand-gated ion channel activity
Specific function: Ionotropic receptor with a probable role in the modulation of auditory stimuli. Agonist binding may induce an extensive change in conformation that affects all subunits and leads to opening of an ion-conducting channel across the plasma membrane. The channel is permeable to a range of divalent cations including calcium, the influx of which may activate a potassium current which hyperpolarizes the cell membrane. In the ear, this may lead to a reduction in basilar membrane motion, altering the activity of auditory nerve fibers and reducing the range of dynamic hearing. This may protect against acoustic trauma. May also regulate keratinocyte adhesion
Domains: Neur_chan_LBD (PF02931), Neur_chan_memb (PF02932)

Associated metabolites
Calcium; Nicotine (PMID 19560048, 11006350, 20400469, 20081230); Galantamine (PMID 11129124, 12177686, 12137632, 10971048, 12481195, 20480924); Ethanol (PMID 23641218, 19270242)

Gene Ontology
Component: cell part; membrane; postsynaptic membrane; membrane part; intrinsic to membrane; integral to membrane
Function: transmembrane transporter activity; ion channel activity; ligand-gated ion channel activity; extracellular ligand-gated ion channel activity; excitatory extracellular ligand-gated ion channel activity; nicotinic acetylcholine-activated cation-selective channel activity; ion transmembrane transporter activity; substrate-specific transmembrane transporter activity; transporter activity
Process: ion transport; transport; establishment of localization

References
PMID 15815621, PMID 15489334, PMID 11752216, PMID 15531379, PMID 12697997, PMID 11021840